Complex: Ankle-link complex
Organism: Mus musculus
Source: CORUM 5.0

Subunits:
1. Adgrv1
2. Ush2A
3. Vezt
4. Whrn